beta-D-Qui3NAc-(1->3)-beta-D-Ribf-(1->4)-beta-D-Gal-(1->3)-alpha-D-GalNAc-PP-Und (cpd47370) in ModelSEED biochemistry

formula C82H134N2O25P2, charge -2, mass 1609.906; SMILES CC(=O)N[C@@H]1[C@@H](O)[C@H](O[C@H]2[C@@H](O)[C@H](O[C@@H]3[C@H](O)[C@@H](O)[C@H](O[C@H]4[C@@H](O)[C@@H](CO)O[C@H](OP(=O)([O-])OP(=O)([O-])OC/C=C(/C)CC/C=C(/C)CC/C=C(/C)CC/C=C(/C)CC/C=C(/C)CC/C=C(/C)CC/C=C(/C)CC/C=C(/C)CC/C=C(\C)CC/C=C(\C)CCC=C(C)C)[C@@H]4NC(C)=O)O[C@@H]3CO)O[C@@H]2CO)O[C@H](C)[C@H]1O; InChIKey WHLBHCDYCSSDIV-BLLCBPBSSA-L

Synonyms: 3-acetamido-3-deoxy-beta-D-quinovosaminyl-(1->3)-beta-D-ribofuranosyl-(1->4)-beta-D-galactosyl-(1->3)-N-acetyl-alpha-D-galactosaminyl-diphospho-ditrans,octacis-undecaprenol

MetaCyc CPD-23822

Formed in:
- dTDP-3-acetamido-3,6-dideoxy-alpha-D-glucopyranose + beta-D-Ribf-(1->4)-beta-D-Gal-(1->3)-alpha-D-GalNAc-diphospho-ditrans,octacis-undecaprenol <=> H+ + dTDP + beta-D-Qui3NAc-(1->3)-beta-D-Ribf-(1->4)-beta-D-Gal-(1->3)-alpha-D-GalNAc-PP-Und (rxn58648)
Consumed in:
- UDP-D-galactopyranose + beta-D-Qui3NAc-(1->3)-beta-D-Ribf-(1->4)-beta-D-Gal-(1->3)-alpha-D-GalNAc-PP-Und <=> UDP + H+ + beta-D-Qui3NAc-(1->3)-beta-D-Ribf-(1->4)-[alpha-D-Gal-(1->3)]-beta-D-Gal-(1->3)-alpha-D-GalNAc-PP-Und (rxn59622)